OptFlux repository model iCyp752: superpathway of chorismate metabolism
Organism: an organism that the file does not name
1 reaction and 2 genes.
The model file names no subsystems; reactions are grouped by the subsystem or pathway that their identifiers have in BiGG, VMH, KEGG or MetaCyc, so a group may be only a fragment of its pathway.

1. GTP cyclohydrolase I (rxn00299), EC 3.5.4.16
   H2O + GTP → H+ + Formate + 7,8-Dihydroneopterin 3'-triphosphate  (cytosol)
   Genes: PCC8801_0864 or PCC8801_0912

Genes: PCC8801_0864, PCC8801_0912